# RMC1
Organism: Homo sapiens
Identifier: Q96DM3
Protein name: Regulator of MON1-CCZ1 complex

Regulation collected from pathway and interaction resources:
AR (Androgen receptor) regulates transcription of RMC1 [HTRIdb; PMID 20610535]
FOXP3 (Forkhead box protein P3) regulates transcription of RMC1 [HTRIdb; PMID 20554955]

Intercellular roles and location: intracellular